A compound

[Properties]
- Formula: C7H9O6(C13H18O12)n

This compound is Oligosaccharide with terminal 4-deoxy-6-methyl-alpha-D-galact-4-enuronosyl group.
KEGG compound C04898

[Comment]
- Generic compound in reaction hierarchy

[Cross-references]
- PubChem: 7448
- ChEBI: 7764
